yessotoxin
Rattus norvegicus, Comparative Toxicogenomics Database, MeSH C066632

Yessotoxin results in increased expression of protein:
- Timp1 (PMID 27104637)
